Organism: Homo sapiens

Regulation collected from pathway and interaction resources:
- FYN (Tyrosine-protein kinase Fyn) activates (majority of sources) or inhibits [this gene product] [BioGRID, HINT, HPRD, InnateDB, NCI-PID, PhosphoPoint, REACH, SIGNOR, SPIKE, Sparser, Wang, iPTMnet; PMID 12846735, 12668668, 15634346, 10504499, 15579503, 16543952, 18212058, 18256598, 21982880, 32020343, 16713569]
- YES1 (Tyrosine-protein kinase Yes) acts on [this gene product] [HPRD, PhosphoPoint, PhosphoSite; PMID 12846735, 16968782, 19882202, 21695412, 22718751]
- CASK (Peripheral plasma membrane protein CASK) acts on [this gene product] [HPRD, PhosphoPoint; PMID 15331416]
- LYN (Tyrosine-protein kinase Lyn) acts on [this gene product] [HPRD, PhosphoPoint; PMID 12846735]
- PRKCA (Protein kinase C alpha type) activates [this gene product] [PhosphoSite, SIGNOR, iPTMnet; PMID 21321125]
- SRC (Proto-oncogene tyrosine-protein kinase Src) acts on [this gene product] [HPRD, PhosphoPoint; PMID 12846735]
- Signalling regulators without a cited paper, each activates [this gene product]: PPARA, WT1 [Wang]
- WT1 (Wilms tumor protein) induces transcription of [this gene product] [DoRothEA-A, ExTRI, NTNU.Curated, RegNetwork, SIGNOR, TRED, TRRUST, DoRothEA confidence A; PMID 15504938, 15579507, 16631587, 21980157, 23768159]
- KLF4 (Krueppel-like factor 4) induces transcription of [this gene product] [ExTRI, NTNU.Curated; PMID 24812666]
- PAX2 (Paired box protein Pax-2) represses transcription of [this gene product] [ExTRI, GEREDB, NTNU.Curated; PMID 16631587]
- PPARA (Peroxisome proliferator-activated receptor alpha) induces transcription of [this gene product] [ExTRI, GEREDB, NTNU.Curated; PMID 16288986]
- Phosphorylation at Thr1120 by PRKCA [PhosphoSite, SIGNOR; PMID 21321125]
- Phosphorylation at Thr1125 by PRKCA [PhosphoSite, SIGNOR; PMID 21321125]
- Phosphorylation at Tyr1193 by YES1 [PhosphoSite]
- Binding partners, no direction known: CD2AP [HPRD, Wang; PMID 10997929]; IQGAP1 [HPRD, Lit-BM-17; PMID 15634346, 22662192]; KIRREL1 [BioGRID, HPRD, Wang; PMID 12660326, 12865409]; NCK1 [HPRD, SPIKE; PMID 16525419, 16543952, 17145710]; NCK2 [HPRD, SPIKE; PMID 16525419, 17145710]; NPHS2 [HINT, HPRD, InnateDB, Wang; PMID 11733557, 15634346, 11562357]

Intercellular roles and location: adhesion, cell adhesion, cell surface, intracellular, plasma membrane, plasma membrane transmembrane, transmembrane, transmembrane predicted
SIGNOR pathways: Focal segmental glomerulosclerosis

Target: NPHS1
Identifier: O60500
Protein name: Nephrin